Regulator: solifenacin
Type: chemical
Organism: Homo sapiens
Identifier: CHEBI:135530

Targets:
- solifenacin (chemical) down-regulates the activity of CHRM1 by chemical inhibition. PMID 21524581
- solifenacin (chemical) down-regulates the activity of CHRM2 by chemical inhibition. PMID 21524581
- solifenacin (chemical) down-regulates the activity of CHRM3 by chemical inhibition. PMID 21524581